COX6C (cytochrome c oxidase subunit VIc)
Signalling relations curated in SPIKE. Organism: Homo sapiens.

Interacts with: NELFCD (IP) [PMID 17353931]; PTN (IP) [PMID 16713569]